2,5-anhydromannitol
Rattus norvegicus, Comparative Toxicogenomics Database, MeSH C031765

Effects on cell and tissue processes:
- 2,5-anhydromannitol results in decreased gluconeogenesis, in Hepatocytes, Cells, Cultured (PMID 6423625)
- 2,5-anhydromannitol results in decreased glycogen catabolic process, in Hepatocytes, Cells, Cultured (PMID 6423625)
